Reaction: jasmonoyl-L amino acid amidohydrolase
KEGG reaction R11622

Equation:
Jasmonoyl-L-amino acid + H2O <=> (-)-Jasmonic acid + L-Amino acid

Compounds:
H2O (C00001, H2O)
L-Amino acid (C00151, C2H4NO2R)
(-)-Jasmonic acid (C08491, C12H18O3)
Jasmonoyl-L-amino acid (C21509, C14H20NO4R)

Substrate-product pairs:
L-Amino acid / Jasmonoyl-L-amino acid (RC00064)
(-)-Jasmonic acid / Jasmonoyl-L-amino acid (RC00090)

Enzymes:
jasmonoyl-L-amino acid hydrolase (EC 3.5.1.127)

Orthologs:
jasmonoyl-L-amino acid hydrolase (IAR3, ILL6, K21604): Arabidopsis ILL6, IAR3

Cross-references:
RHEA: 52031
